# Isosakuranetin
KEGG compound C05334
Also called: 4'-Methoxy-5,7-dihydroxyflavonone; 4'-Methylnaringenin

[Properties]
- Formula: C16H14O5
- Exact mass: 286.0841
- Mol weight: 286.28

[Reactions]
- Naringenin + S-Adenosyl-L-methionine <=> Isosakuranetin + S-Adenosyl-L-homocysteine (R12213, EC 2.1.1.231)

[Pathways]
- Flavonoid biosynthesis (map00941)
- Biosynthesis of secondary metabolites (map01110)

[Classification]
- Lipids > PK  Polyketides > PK12 Flavonoids > PK1214 Flavanones
- Phytochemical compounds > Flavonoids > Flavonoids > Flavanones

[Cross-references]
- CAS: 480-43-3
- PubChem: 7712
- ChEBI: 27552
- LIPIDMAPS: LMPK12140355
- KNApSAcK: C00000973
- J-GLOBAL: J12.391I
